Pathway figure: Regulation of NFKB signaling by the proteasome
Paper: Proteasomal Protein Degradation: Adaptation of Cellular Proteolysis With Impact on Virus—and Cytokine-Mediated Damage of Heart Tissue During Myocarditis. Antje Beling, et al. Front Immunol. 2018;9:2620. PMC6279938, F2
Automatic matches of the figure's words to Homo sapiens gene names (unchecked): RELB, NFKB1, NFKB2, REL, NFKBIA, RELA

Caption: Regulation of NF-κB signaling by the proteasome. Multiple inflammatory signals result in the activation of the transcription factor NF-κB through a variety of adapter proteins and kinases. The most abundant form of the NF-κB dimer is the p50/p65 heterodimer. (A) The p105 precursor is processed by the proteasome, thereby liberating the NF-kB p50 subunit for dimerization with p65. IκB retains the NF-κB heterodimer in the cytoplasm. (B) Ligand binding to cellular receptors like TLRs activates the IKK complex, which catalyzes the phosphorylation of IκB, inducing its poly-ubiquitination and degradation by the proteasome. (C) Activated NF-κB translocates into the nucleus, where it (D) activates target gene expression. Table summarizes all reported effects of i-proteasome activity on the different steps in this canonical NF-κB signaling pathway. NF-kB, nuclear factor kappa B; IκBs, inhibitors of κB; IKK, IκB kinase.
